GulR - Ralstonia
Ralstonia, RegPrecise 3

Biological process: Glucuronate utilization; Galacturonate utilization; Galactarate utilization; Glucarate utilization
Regulator family: LysR
Regulator type: Transcription factor
Genomes: Ralstonia solanacearum GMI1000 (10 genes); Ralstonia pickettii 12J (9 genes)
Most common sites: ATCGATTCAAAAAATGAATTGAT, ATCGATTCAAAACGTATATCGAT, ATCGATTCAAAAACGGTATGGAT, ATCAATACAAGTTCTGTATTAAT, ATTAATACAGAACTTGTATTGAT, ATCCATACCGTTTTTGAATCGAT

Regulated gene orthologs, most conserved first:
- kdgD (5-dehydro-4-deoxyglucarate dehydratase (EC 4.2.1.41)): 2 of 2 genomes (RS05369, Rpic_4452)
- kgsD (Alpha-ketoglutaric semialdehyde dehydrogenase (EC 1.2.1.26)): 2 of 2 genomes (RS05368, Rpic_4451)
- gudP (D-glucarate permease / D-galactarate permease): 2 of 2 genomes (RSp0828, Rpic_4450)
- gudD2 (Glucarate dehydratase (EC 4.2.1.40)): 2 of 2 genomes (RSp0829, Rpic_4449)
- garD (D-galactarate dehydratase (EC 4.2.1.42)): 2 of 2 genomes (RSp0830, Rpic_4448)
- udh (Uronate dehydrogenase (EC 1.1.1.203)): 2 of 2 genomes (RS05364, Rpic_4447)
- uxuL (Predicted glucuronolactone/galactarolactone lactonase): 2 of 2 genomes (RS05363, Rpic_4446)
- exuT2 (Hexuronate transporter): 2 of 2 genomes (RSp0834, Rpic_4445)
- pgl (Polygalacturonase (EC 3.2.1.15)): 1 of 2 genomes (RSp0833)
- uxuL2 (Predicted glucuronolactone/galactarolactone lactonase): 1 of 2 genomes (RS05371)
- gulR (Predicted hexuronate/glucarate/galactarate utilization regulator, LysR family): 1 of 2 genomes (Rpic_4453)
